MNXR136750: humulene cyclase

Reaction: (2E,6E)-farnesyl diphosphate (MNXM1363833) = alpha-humulene (MNXM1364207)
Not balanced or not checked.
Compounds:
- (2E,6E)-farnesyl diphosphate (MNXM1363833; chebi:175763), C15H25O7P2, charge -3, SMILES CC(C)=CCC/C(C)=C/CC/C(C)=C/COP(=O)([O-])OP(=O)([O-])[O-]
- alpha-humulene (MNXM1364207; chebi:5768), C15H24, charge 0, SMILES C/C1=C\CC/C(C)=C/CC(C)(C)/C=C/C1

The same reaction in each source database:
- ModelSEED rxn11884 (humulene cyclase): Farnesyldiphosphate = Humulene
